SynGO synapse annotation of Arpc2
GO-CAM causal activity model. Organism: Mus musculus.
Rationale: Figure 3: immunogold EM imaging of ArpC2 (aka. Arp2/3) in mouse CA1 hippocampus showed localization to synaptic vesicle membranes and pre/postsynapse (distant from the plasma membrane and release sites). "ArpC2 was concentrated in dendritic spines approximately 200 nm below the PSD (Figure 3F). However, a fraction of gold particles (~27%) localized to presynaptic terminals with a consistent and specific distribution. ArpC2 was overlapping with synaptic vesicles, but it also localized to the presynaptic area beyond the synaptic vesicle cluster, away from the active zone (mean distance ± SD, 298 ± 159 nm for ArpC2, and 173 ± 129 nm for synaptic vesicles). Very little immunolabeling was observed when the primary antibody was omitted as a negative control. In the few synapses that did have staining (<1%), there was diffuse non-specific signal across the synapse (Figure 3-figure supplement 1D-E). Taken together, the overlapping distributions of Rac1 and Arp2/3 at synaptic vesicles suggest a potential common presynaptic function related to synaptic vesicle modulation.". Experimental description: Results, Figure 3 legend: "Representative pre-embedding immunogold-labeled electron micrographs from 5- to 6-month-old mice in hippocampal CA1 for (C) Rac1 and (D) ArpC2." Antibody Anti-ArpC2 (rabbit polyclonal) MilliporeSigma Cat# 07-227; RRID:AB_310447

Annotated activities:
1. activity of Arpc2 [PMID 34269176]
   occurs in: synaptic vesicle membrane (part of hippocampal formation) [PMID 34269176]

Gene products: Arpc2